# SLC5A2
Type: protein
Organism: Homo sapiens
Identifier: P31639
Protein name: Sodium/glucose cotransporter 2

Curated causal relations that act on it:
canagliflozin (chemical) down-regulates SLC5A2 by chemical inhibition.
  Evidence (Other; Homo sapiens; Selleck)

dapagliflozin (chemical) down-regulates SLC5A2 by chemical inhibition.
  Evidence (Other; Homo sapiens; Selleck)